Organism: Homo sapiens
Source: DisGeNet, disease

Members (2):
CYP27B1, CYP2R1

Category: Vitamin D-dependent rickets, type 1